Esp15 (MGI:MGI:3647149)
GO-CAM causal activity model. Organism: Mus musculus.

Annotated activities:
- Esp15 has no recorded biological process [GO_REF:0000015]
- Esp15 has pheromone activity; occurs in vomeronasal sensory neuron [PMID 17935991]
- Esp15 has pheromone activity [PMID 17935991]
Other statements:
- Esp15 (located in extracellular region (adjacent to vomeronasal sensory neuron)) [PMID 17935991]
- Esp15 (located in extracellular region) [PMID 24089208]